MNXR111584: R08001

Reaction: Fisetinidol-4beta-ol = fustin
Not balanced or not checked.

The same reaction in each source database:
- KEGG R08001: Fisetinidol-4beta-ol <=> Fustin
- ModelSEED rxn07791 (R08001): Fisetinin-3,4-diol = 2 H+ + Fustin
